oxygenase
KEGG ortholog K15927
Symbol: jadF

## Reactions catalysed
  UWM6 <=> 2,3-Dehydro-UWM6 + H2O (R09342)

## Pathways
  Biosynthesis of type II polyketide products (map01057)
  Biosynthesis of secondary metabolites (map01110)

## References
  Chen Y et al. Characterization of JadH as an FAD- and NAD(P)H-dependent bifunctional hydroxylase/dehydrase in jadomycin biosynthesis. Chembiochem 11:1055-60 (2010) doi:10.1002/cbic.201000178
  Rix U et al. The oxidative ring cleavage in jadomycin biosynthesis: a multistep oxygenation cascade in a biosynthetic black box. Chembiochem 6:838-45 (2005) doi:10.1002/cbic.200400395
